JWS Online model obeyesekere1-user-2


obeyesekere1

A model of cell cycle behavior dominated by kinetics of a pathway stimulated by growth factors.

  • MN Obeyesekere
  • SO Zimmerman
  • ES Tecarro
  • G Auchmuty
Bull. Math. Biol. 1999; 61 (5): 917-934
Abstract
A modified version of a previously developed mathematical model [Obeyesekere et al., Cell Prolif. (1997)] of the G1-phase of the cell cycle is presented. This model describes the regulation of the G1-phase that includes the interactions of the nuclear proteins, RB, cyclin E, cyclin D, cdk2, cdk4 and E2F. The effects of the growth factors on cyclin D synthesis under saturated or unsaturated growth factor conditions are investigated based on this model. The solutions to this model (a system of nonlinear ordinary differential equations) are discussed with respect to existing experiments. Predictions based on mathematical analysis of this model are presented. In particular, results are presented on the existence of two stable solutions, i.e., bistability within the G1-phase. It is shown that this bistability exists under unsaturated growth factor concentration levels. This phenomenon is very noticeable if the efficiency of the signal transduction, initiated by the growth factors leading to cyclin D synthesis, is low. The biological significance of this result as well as possible experimental designs to test these predictions are presented.

Compartments (id, dimensions, size)
cell_1 cell 3.0 1.0
Species (id, initial quantity, compartment)
D_1 D 0.1 cell_1 (cell)
E2F_1 E2F 0.0 cell_1 (cell)
E_1 E 0.6 cell_1 (cell)
RP_1 RP 0.0 cell_1 (cell)
RS_1 RS 1.0 cell_1 (cell)
R_1 R 0.5 cell_1 (cell)
X_1 X 0.7 cell_1 (cell)

Reactions (id, equation, then rate law)
_1 cycD/CDK4 synthesis ∅ > D_1

aD_1 * (k_1 * GF_1 / (1 + k_1 * GF_1))
_7 pRB/E2F complex deassociation via cycE/CDK2 RS_1 > ∅

pE_1 * RS_1 * E_1 / (qE_1 + RS_1 + E_1)
cycECDK2degradation_1 cycE/CDK2 degradation E_1 > ∅

dE_1 * X_1 * E_1
cyclebreak_1 cycle break X_1 > ∅

dX_1 * X_1
cycleprogression_1 cycle progression ∅ > X_1

aX_1 * E_1 + f_1 * E2F_1 + g_1 * pow(X_1, 2) * E_1
cyclinCDK4degradation_1 cycD/CDK4 degradation D_1 > ∅

dD_1 * E_1 * D_1
cyclin_1 cycE/CDK2 synthesis ∅ > E_1

aE_1 * (1 + af_1 * E2F_1)
pRBE2Fcomplexassociation_1 pRB/E2F complex association R_1 > RS_1

pS_1 * E2F_1 * R_1
pRBE2FcomplexdeassociationviacycDCDK4_1 pRB/E2F complex deassociation via cycD/CDK4 RS_1 > ∅

pD_1 * RS_1 * D_1 / (qD_1 + RS_1 + D_1)
pRBpdephosphorylation_1 pRB-p dephosphorilation ∅ > R_1

pX_1 * RP_1 * X_1 / (qX_1 + RP_1 + X_1)

Global parameters

Id Value
GF_1 6.3
RT_1 2.5
aD_1 0.4
aE_1 0.16
aX_1 0.08
af_1 0.9
dD_1 0.4
dE_1 0.2
dX_1 1.04
f_1 0.2
g_1 0.528
k_1 0.05
pD_1 0.48
pE_1 0.096
pS_1 0.6
pX_1 0.48
qD_1 0.6
qE_1 0.6
qX_1 0.8
theta_1 1.5
unpho_RB 0.0

Local parameters

Id Value Reaction

Assignment rules

RP_1 = RT_1 - RS_1 - R_1
E2F_1 = theta_1 - RS_1
unpho_RB = R_1 + RS_1

Rate rules

Algebraic rules

Trigger Assignments